bifunctional oxygenase/reductase
KEGG ortholog K15930
Symbol: lndM2

Reactions catalysed
  Tetrangomycin <=> Rabelomycin (R06656)
  Rabelomycin <=> 11-Deoxylandomycinone (R09346)

Pathways
  Biosynthesis of type II polyketide products (map01057)
  Biosynthesis of secondary metabolites (map01110)

References
  Zhu L et al. Identification of the function of gene lndM2 encoding a bifunctional oxygenase-reductase involved in the biosynthesis of the antitumor antibiotic landomycin E by Streptomyces globisporus 1912 supports the originally assigned structure for landomycinone. J Org Chem 70:631-8 (2005) doi:10.1021/jo0483623
